toloxatone
organism not stated, Comparative Toxicogenomics Database, MeSH C010798

Toloxatone results in decreased activity of protein:
- MAOA (PMID 22017497)
